Enzyme: (+)-delta-selinene synthase
EC 4.2.3.76
Class: Lyases > Carbon-oxygen lyases > Acting on phosphates
Systematic name: (2E,6E)-farnesyl-diphosphate diphosphate-lyase [(+)-delta-selinene-forming]

[Reaction]
(2E,6E)-farnesyl diphosphate = (+)-delta-selinene + diphosphate

[Reactions in KEGG]
trans,trans-Farnesyl diphosphate <=> (+)-delta-Selinene + Diphosphate (R09616)

[Substrates]
(2E,6E)-farnesyl diphosphate

[Products]
(+)-delta-selinene; diphosphate

[Pathways]
Sesquiterpenoid and triterpenoid biosynthesis (map00909)

[Comment]
Initial cyclization gives germacrene C in an enzyme bound form which is not released to the medium.

[Orthologs]
(+)-delta-selinene synthase (AG4, K15806)

[History]
EC 4.2.3.76 created 2011

[References]
Steele CL et al. Sesquiterpene synthases from grand fir (Abies grandis). Comparison of constitutive and wound-induced activities, and cDNA isolation, characterization, and bacterial expression of delta-selinene synthase and gamma-humulene synthase. J Biol Chem 273:2078-89 (1998) PMID:9442047
Little DB and Croteau RB. Alteration of product formation by directed mutagenesis and truncation of the multiple-product sesquiterpene synthases delta-selinene synthase and gamma-humulene synthase. Arch Biochem Biophys 402:120-35 (2002) PMID:12051690
